MNXR171975: reaction in the MetaNetX namespace

Reaction: 2-(9Z-octadecenoyl)-glycerol + ATP = H(+) + ADP + 2-(9Z-octadecenoyl)-sn-glycero-3-phosphate
Mass and charge balanced.
Compounds:
- 2-(9Z-octadecenoyl)-glycerol (MNXM12267; chebi:73990), C21H40O4, charge 0, SMILES CCCCCCCC/C=C\CCCCCCCC(=O)OC(CO)CO
- ATP (MNXM3; chebi:30616), C10H12N5O13P3, charge -4, SMILES NC1=NC=NC2=C1N=CN2[C@@H]1O[C@H](COP(=O)([O-])OP(=O)([O-])OP(=O)([O-])[O-])[C@@H](O)[C@H]1O
- H(+) (MNXM1; mnx:PROTON), H, charge 1, SMILES [H+]
- ADP (MNXM40333; chebi:456216), C10H12N5O10P2, charge -3, SMILES NC1=NC=NC2=C1N=CN2[C@@H]1O[C@H](COP(=O)([O-])OP(=O)([O-])[O-])[C@@H](O)[C@H]1O
- 2-(9Z-octadecenoyl)-sn-glycero-3-phosphate (MNXM738749; chebi:77593), C21H39O7P, charge -2, SMILES CCCCCCCC/C=C\CCCCCCCC(=O)O[C@H](CO)COP(=O)([O-])[O-]

The same reaction in each source database:
- Rhea 63328: 2-(9Z-octadecenoyl)-glycerol + ATP = 2-(9Z-octadecenoyl)-sn-glycero-3-phosphate + ADP + H(+)
